Caption: Networks of BCR-regulated genes in PtC+ and PtC− cells from spleens and peritoneal cavity. Ingenuity pathways analysis (IPA) software was used to analyze identified genes involved in the BCR signaling pathway that were differently expressed in peritoneal PtC+ and PtC− cells (Left, n = 451, >1.5×), and PtC+ cells isolated from spleen and peritoneum (Right, n = 272, >2×). Genes labeled in red and green were those identified as up- and down-regulated and other genes were those related to the regulated genes on the basis of the network analysis.
Paper: Autoantigen can promote progression to a more aggressive TCL1 leukemia by selecting variants with enhanced B-cell receptor signaling. Shih-Shih Chen, et al. Proc Natl Acad Sci U S A. 2013 Apr 16;110(16):E1500-E1507. PMC3631671, F5
Pathway figure: Networks of BCR-regulated genes in PtC+ and PtC− cells from spleens and peritoneal cavity
